cyanidin-3,5-diglucoside (cpd24731) in ModelSEED biochemistry

formula C27H30O16, charge 0, mass 610.0; SMILES [O-]c1cc(O[C@@H]2O[C@H](CO)[C@@H](O)[C@H](O)[C@H]2O)c2cc(O[C@@H]3O[C@H](CO)[C@@H](O)[C@H](O)[C@H]3O)c(-c3ccc(O)c(O)c3)[o+]c2c1; InChIKey RDFLLVCQYHQOBU-ZOTFFYTFSA-N

Synonyms: 2-(3,4-dihydroxyphenyl)-3,5-bis(beta-D-glucopyranosyloxy)chromenium-7-olate; cyanidin 3,5-di-O-beta-D-glucoside; cyanidin 3,5-di-O-beta-D-glucoside betaine; cyanin

MetaCyc CPD-7138; ChEBI 71511

Formed in:
- cyanidin 5-O-beta-D-glucoside + UDP-GLUCOSE => UDP + cyanidin-3,5-diglucoside (rxn24558, EC 2.4.1.-)
- Cyanidin 3-O-glucoside + UDP-GLUCOSE => UDP + H+ + cyanidin-3,5-diglucoside (rxn24660, EC 2.4.1.-)
- UDP-glucose + Cyanidin 3-O-glucoside => UDP + H+ + cyanidin-3,5-diglucoside (rxn24661, EC 2.4.1.-, 2.4.1.298)
- UDP-glucose + cyanidin 5-O-beta-D-glucoside => UDP + cyanidin-3,5-diglucoside (rxn37343, EC 2.4.1.-)
- Cyanidin 3-O-glucoside + 1-O-Vanilloyl-beta-D-glucose => H+ + Vanillate + cyanidin-3,5-diglucoside (rxn44178)
- Cyanidin 3-O-glucoside + 1-Feruloyl-D-glucose => H+ + Ferulate + cyanidin-3,5-diglucoside (rxn44405)
- D-Glucose + Cyanidin 3-O-glucoside => H2O + cyanidin-3,5-diglucoside (rxn45735)
- 1-O-Sinapoyl-beta-D-glucose + Cyanidin 3-O-glucoside => H+ + Sinapate + cyanidin-3,5-diglucoside (rxn46056)
Consumed in:
- 4-Coumaroyl-CoA + cyanidin-3,5-diglucoside <=> CoA + Shisonin (rxn24662, EC 2.3.1.-)